Reaction: O2 + 2-Oxoglutarate + Dihydroclavaminic acid <-> 2 H2O + CO2 + Succinate + Clavaminic acid (SABIO-RK)
Pathways: Biosynthesis of secondary metabolites; Clavulanic acid biosynthesis; Metabolic pathways
KEGG Reaction: R05469